iML1515: Citric Acid Cycle
Organism: Escherichia coli str. K-12 substr. MG1655
14 reactions and 22 genes.

1. Fumarate reductase (FRD3), EC 1.3.99.1
   2-Demethylmenaquinol 8 + Fumarate => 2-Demethylmenaquinone 8 + Succinate  (cytosol)
   Genes: frdC [b4152] and frdD [b4151] and frdB [b4153] and frdA [b4154]

2. Succinyl-CoA synthetase (ADP-forming) (SUCOAS), EC 6.2.1.5
   ATP + CoA + Succinate <=> ADP + Phosphate + Succinyl-CoA  (cytosol)
   Genes: sucD [b0729] and sucC [b0728]

3. Fumarase (FUM), EC 4.2.1.2
   Fumarate + H2O <=> L-Malate  (cytosol)
   Genes: fumA [b1612] or fumB [b4122] or fumC [b1611]

4. Malate dehydrogenase (MDH), EC 1.1.1.37, 1.1.1.299
   L-Malate + NAD+ <=> H+ + NADH + Oxaloacetate  (cytosol)
   Genes: mdh [b3236]

5. Citrate synthase (CS), EC 2.3.3.16, 2.3.3.1, 2.3.3.3
   Acetyl-CoA + H2O + Oxaloacetate => Citrate + CoA + H+  (cytosol)
   Genes: gltA [b0720]

6. Citrate lyase (CITL), EC 4.1.3.6
   Citrate => Acetate + Oxaloacetate  (cytosol)
   Genes: citX [b0614] and (citD [b0617] and citE [b0616] and citF [b0615])

7. Aconitase (half-reaction A, Citrate hydro-lyase) (ACONTa), EC 4.2.1.3
   Citrate <=> Cis-Aconitate + H2O  (cytosol)
   Genes: acnB [b0118] or acnA [b1276]

8. Aconitase (half-reaction B, Isocitrate hydro-lyase) (ACONTb), EC 4.2.1.3
   Cis-Aconitate + H2O <=> Isocitrate  (cytosol)
   Genes: acnB [b0118] or acnA [b1276]

9. Isocitrate dehydrogenase (NADP) (ICDHyr), EC 1.1.1.42
   Isocitrate + NADP+ <=> 2-Oxoglutarate + CO2 + NADPH  (cytosol)
   Genes: icd [b1136]

10. 2-Oxogluterate dehydrogenase (AKGDH), EC 1.2.1.52, 2.3.1.61, 1.8.1.4, 1.2.4.2
   2-Oxoglutarate + CoA + NAD+ => CO2 + NADH + Succinyl-CoA  (cytosol)
   Genes: sucB [b0727] and lpd [b0116] and sucA [b0726]

11. Malate dehydrogenase (menaquinone 8 as acceptor) (MDH3)
   L-Malate + Menaquinone 8 => Menaquinol 8 + Oxaloacetate  (cytosol)
   Genes: mqo [b2210]

12. Fumarate reductase (FRD2)
   Fumarate + Menaquinol 8 => Menaquinone 8 + Succinate  (cytosol)
   Genes: frdC [b4152] and frdD [b4151] and frdB [b4153] and frdA [b4154]

13. Malate dehydrogenase (ubiquinone 8 as acceptor) (MDH2)
   L-Malate + Ubiquinone-8 => Oxaloacetate + Ubiquinol-8  (cytosol)
   Genes: mqo [b2210]

14. Malate oxidase (MOX), EC 1.1.5.4
   L-Malate + O2 => Hydrogen peroxide + Oxaloacetate  (cytosol)

Genes: gltA, icd, frdC, frdD, frdB, frdA, mdh, fumA, fumB, fumC, citX, citD, citE, citF, sucB, lpd, sucA, mqo, sucD, sucC, acnB, acnA